Operon: cpdB
Organism: Escherichia coli K-12 MG1655
Source: RegulonDB 14.5
Location: 4434622-4436565, reverse strand
Promoter sequences: the transcription start is the capital letter

Genes in order:
1. cpdB (b4213): 2',3'-cyclic-nucleotide 2'-phosphodiesterase/3'-nucleotidase

Transcription units:
- cpdB, from promoter cpdBp (sigma70), start -64 from cpdB, sequence tgcgccaactgtgatagtgtcatcattttcaaagcgtaaaattgtggcattcttcactgtTctataagtaagacgtttatt; activated by CRP-cyclic-AMP. Unrated evidence, PMID 2172762, 31964733.
